Organism: Homo sapiens
Source: UniProt tissue, tissue

Members (18):
- ALPK1, ASB10, CDNF, CLCC1, COL13A1, EZR, GLI1, GPATCH3, LOXL1, MAG, NEURL1B, NLRP1, NWD1, PRSS56, TMEM98, ULK3, USP45, WDR36

Category: Optic nerve